MNXR116354: reaction in the MetaNetX namespace

Reaction: H(+) + 5-chlorocarbonyl-2-hydroxy-penta-2,4-dienate = 3-chlorocatechol + O2
Mass and charge balanced.
Compounds:
- H(+) (MNXM1; mnx:PROTON), H, charge 1, SMILES [H+]
- 5-chlorocarbonyl-2-hydroxy-penta-2,4-dienate (MNXM726120; metacycM:CPD-11210), C6H4ClO4, charge -1, SMILES O=C(Cl)/C=C/C=C(\O)C(=O)[O-]
- 3-chlorocatechol (MNXM2934; chebi:27715), C6H5ClO2, charge 0, SMILES OC1=C(O)C(Cl)=CC=C1
- O2 (MNXM735438; chebi:15379), O2, charge 0, SMILES O=O

The same reaction in each source database:
- MetaCyc RXN-10419: 3-chlorocatechol + dioxygen => 5-chlorocarbonyl-2-hydroxy-penta-2,4-dienate + H+
